A mathematical model

Compartments: compartment (size 1)

Species
- y1: initial 0
- y2: initial 0
- y3: initial 75
- y4: initial 0
- y5: initial 75

Reactions
1. C547_Unbinding_AChE: y4 => y1 + y3
   rate = compartment * k_2 * y4
2. C547_Albumin_Unbinding: y2 => y1
   rate = compartment * k_minus_a * y2
3. C547_Albumin_Binding: y1 => y2
   rate = compartment * Function_for_C547_Albumin_Binding(k_plus_a, B_0, y1)
4. C547_AChE_Binding: y1 + y3 => y4
   rate = compartment * k_1 * y1 * y3
5. EI_Ast_Complex_Formation: y5 => y3
   rate = compartment * Function_for_EI_Ast_Complex_Formation(k_rec, y3, E_0)
6. EI_Ast_Complex_Formation_Forward: y4 => y5
   rate = compartment * k_3 * y4
7. EI_Complex_Formation: y5 => y4
   rate = compartment * k_4 * y5
8. C547_Transfer: y1 => (nothing)
   rate = compartment * k_m_2b * y1

Rules and equations
- k_minus_a = ModelValue_7_0 * ModelValue_6_0

Functions
- Function_for_C547_Albumin_Binding(k_plus_a, B_0, y1) = k_plus_a * B_0 * y1
- Function_for_EI_Ast_Complex_Formation(k_rec, y3, E_0) = k_rec * (1 - y3 / E_0)

Parameters
E_0 = 150; k_1 = 3000; k_2 = 0.42; k_3 = 1.19; k_4 = 0.222; B_0 = 600; k_plus_a = 1800; K_d = 33; k_m_2b = 0.04; k_rec = 0.05; ModelValue_7_0 (Initial for K_d) = 33; ModelValue_6_0 (Initial for k_plus_a) = 1800

Initial assignments
- ModelValue_7_0 = K_d
- ModelValue_6_0 = k_plus_a

This is Petrov2018 - C-547 a 6-methyluracil derivative with long-lasting binding and rebinding on acetylcholinesterase (BioModels MODEL1910240001).

Publication: PMID 29277489
Annotated as: NCIT:C47792, EFO:0004991, NCIT:C16909

C-547, a candidate drug, is a potent slow-binding inhibitor of acetyl-cholinesterase, and the focus of this PK/PD model, which investigates the metabolism and clinical effect of C-547 when it is no longer detectable in the blood. Intended for treatment of myasthenia gravis, this drug and the accompanying model offers a possible treatment for further development of drugs offering neuroprotective effects.